Organism: Homo sapiens
Source: PhosphoSitePlus regulatory sites

Modified sites with a known effect (1):
- S568 phosphorylation: LSSSDRYsDASDDSF | function: enzymatic activity, inhibited | PMID 20739275

Protein: CTPS2 (CTP synthase 2)
Protein type: EC 6.3.4.2; Ligase; Nucleotide Metabolism - pyrimidine
UniProt: Q9NRF8
